Organism: Bacillus subtilis 168
Source: SubtiWiki functional category

Genes and their functions:
- gabD (BSU_03910): utilization of gamma-amino butyric acid
   product: succinate-semialdehyde dehydrogenase (NADP)
   reaction: H2O + NADP+ + succinate semialdehyde => 2 H+ + NADPH + succinate (according to UniProt)
- gabP (BSU_06310): utilization of gamma-amino butyric acid
   product: gamma-aminobutyrate permease
   reaction: uptake of gamma-amino butyrate [PMID 24142252]; minor transporter for proline (allows growth with proline in the absence of the major transporters putP and opuE) [PMID 24142252]
   localization: cell membrane (according to UniProt)
- gabR (BSU_03890): regulation of gamma-amino butyric acid utilization
   product: transcription regulator
   reaction: transcription activation of the gabT-gabD operon in the presence  of GABA and PLP, transcription repression of gabR [PMID 15223311]
   cofactors: gamma-aminobutyric acid, PLP [PMID 31848410, 24127574]
   effectors: activation of gabT-gabD expression is triggered by gamma-amino butyrate and pyridoxalphosphate [PMID 15223311]; in the absence of GABA, GabR represses gabT-gabD expression, whereas binding of GABA to GabR results in a conformational change resulting in activation of transcription [PMID 32147931]
- gabT (BSU_03900): utilization of gamma-amino butyric acid
   product: gamma-aminobutyrate transaminase
   EC: 2.6.1.19
   reaction: 4-aminobutanoate + 2-oxoglutarate => succinate semialdehyde + L-glutamate (according to UniProt); (S)-3-amino-2-methylpropanoate + 2-oxoglutarate => 2-methyl-3-oxopropanoate + L-glutamate (according to UniProt); the protein was reported to be involved in norspermidine production and biofilm disassembly [PMID 22541437]; however, this is not the case [PMID 24529384]and the original paper has been retracted
   cofactors: PLP (according to UniProt)

The category is: Utilization of gamma-amino butyric acid

Parent categories: Metabolism > Amino acid/ nitrogen metabolism > Utilization of amino acids
